Data on one enzyme class from the literature (BRENDA) (part 2 of 3)
Reaction: GDP-beta-L-fucose + N4-{N-acetyl-beta-D-glucosaminyl-(1->2)-alpha-D-mannosyl-(1->3)-[N-acetyl-beta-D-glucosaminyl-(1->2)-alpha-D-mannosyl-(1->6)]-beta-D-mannosyl-(1->4)-N-acetyl-beta-D-glucosaminyl-(1->4)-N-acetyl-beta-D-glucosaminyl}asparagine = GDP + N4-{N-acetyl-beta-D-glucosaminyl-(1->2)-alpha-D-mannosyl-(1->3)-[N-acetyl-beta-D-glucosaminyl-(1->2)-alpha-D-mannosyl-(1->6)]-beta-D-mannosyl-(1->4)-N-acetyl-beta-D-glucosaminyl-(1->4)-[alpha-L-fucosyl-(1->6)]-N-acetyl-beta-D-glucosaminyl}asparagine
Substrates and products in Rattus norvegicus: GDP-L-fucose + factor VII EGF-1 domain -> GDP + L-fucose alpha-1,6 bound to the asparagine-linked N-acetylglucosamine of the factor VII EGF-1 domain (recombinant human acceptor substrate, with and without His-tag; product: fucose is attached through an o-glycosidic linkage to a conserved serine or threonine residue) [Wang 1996]; synthetic peptides of 5 proteins which contain O-linked fucose do not serve as acceptor substrates, overview [Wang 1996]; GDP-beta-fucose + (N-acetylglucosaminyl)2-Man3-GlcNAc2-(6-biotinamidohexanoyl)asparagine -> GDP + L-fucose alpha-1,6 bound to the asparagine-linked N-acetylglucosamine of (N-acetylglucosaminyl)2-Man3-GlcNAc2-(6-biotinamidohexanoyl)asparagine [Shao 1994]; GDP-beta-fucose + Gal-N-acetylglucosaminyl-Man5-GlcNAc2-(6-biotinamidohexanoyl)asparagine -> GDP + L-fucose alpha-1,6 bound to the asparagine-linked N-acetylglucosamine of Gal-N-acetylglucosaminyl-Man5-GlcNAc2-(6-biotinamidohexanoyl)asparagine (low activity) [Shao 1994]; GDP-beta-fucose + Gal2-(N-acetylglucosaminyl)2-Man3-GlcNAc2-(6-biotinamidohexanoyl)asparagine -> GDP + L-fucose alpha-1,6 bound to the asparagine-linked N-acetylglucosamine of Gal2-(N-acetylglucosaminyl)2-Man3-GlcNAc2-(6-biotinamidohexanoyl)asparagine (low activity) [Shao 1994]; GDP-beta-fucose + N-acetylglucosaminyl-Man3-GlcNAc2-(6-biotinamidohexanoyl)asparagine -> GDP + L-fucose alpha-1,6 bound to the asparagine-linked N-acetylglucosamine of N-acetylglucosaminyl-Man3-GlcNAc2-(6-biotinamidohexanoyl)asparagine (best substrate) [Shao 1994]; GDP-beta-fucose + N-acetylglucosaminyl-Man5-GlcNAc2-(6-biotinamidohexanoyl)asparagine -> GDP + L-fucose alpha-1,6 bound to the asparagine-linked N-acetylglucosamine of N-acetylglucosaminyl-Man5-GlcNAc2-(6-biotinamidohexanoyl)asparagine [Shao 1994]; substrate specificity [Shao 1994]; no activity with Man5-GlcNAc2-(6-biotinamidohexanoyl)asparagine, Sia-Gal2-GlcNAc2-Man3-GlcNAc2-(6-biotinamidohexanoyl)asparagine and Sia2-Gal2-GlcNAc2-Man3-GlcNAc2-(6-biotinamidohexanoyl)asparagine [Shao 1994]; GDP-L-fucose + N4-[N-acetyl-beta-D-glucosaminyl-(1-2)-alpha-D-mannosyl-(1-3)-[N-acetyl-beta-D-glucosaminyl-(1-2)-alpha-D-mannosyl-(1-6)]-beta-D-mannosyl-(1-4)-N-acetyl-beta-D-glucosaminyl-(1-4)-N-acetyl-beta-D-glucosaminyl]asparagine -> GDP + N4-[N-acetyl-beta-D-glucosaminyl-(1-2)-alpha-D-mannosyl-(1-3)-[N-acetyl-beta-D-glucosaminyl-(1-2)-alpha-D-mannosyl-(1-6)]-beta-D-mannosyl-(1-4)-N-acetyl-beta-D-glucosaminyl-(1-4)-[alpha-L-fucosyl-(1-6)]-N-acetyl-beta-D-glucosaminyl]asparagine (i.e. GnGn-peptide) [Uozumi 1996a, Uozumi 1996b]
Substrates and products in Rattus norvegicus: GDP-L-fucose + N4-[N-acetyl-beta-D-glucosaminyl-(1-2)-alpha-D-mannosyl-(1-3)-[N-acetyl-beta-D-glucosaminyl-(1-2)-alpha-D-mannosyl-(1-6)]-beta-D-mannosyl-(1-4)-N-acetyl-beta-D-glucosaminyl-(1-4)-N-acetyl-beta-D-glucosaminyl]asparagine-bi-(4-(2-pyridylamino)butylamine) -> GDP + N4-[N-acetyl-beta-D-glucosaminyl-(1-2)-alpha-D-mannosyl-(1-3)-[N-acetyl-beta-D-glucosaminyl-(1-2)-alpha-D-mannosyl-(1-6)]-beta-D-mannosyl-(1-4)-N-acetyl-beta-D-glucosaminyl-(1-4)-[alpha-L-fucosyl-(1-6)]-N-acetyl-beta-D-glucosaminyl]asparagine-bi-(4-(2-pyridylamino)butylamine) (i.e. GnGn-bi-Asn-PABA, synthetic substrate, fluorescent assay; product: i.e. GnGnF-bi-Asn-PABA) [Uozumi 1996a, Uozumi 1996b]; GDP-L-fucose + N4-[N-acetyl-beta-D-glucosaminyl-(1-2)-alpha-D-mannosyl-(1-3)-[N-acetyl-beta-D-glucosaminyl-(1-2)-alpha-D-mannosyl-(1-6)]-beta-D-mannosyl-(1-4)-N-acetyl-beta-D-glucosaminyl-(1-4)-N-acetyl-beta-D-glucosaminyl]asparagine-bi-(4-(2-pyridylamino)butylamine) -> GDP + N4-[N-acetyl-beta-D-glucosaminyl-(1-2)-alpha-D-mannosyl-(1-3)-[N-acetyl-beta-D-glucosaminyl-(1-2)-alpha-D-mannosyl-(1-6)]-beta-D-mannosyl-(1-4)-N-acetyl-beta-D-glucosaminyl-(1-4)-[alpha-L-fucosyl-(1-6)]-N-acetyl-beta-D-glucosaminyl]asparagine-bi-(4-(2-pyridylamino)butylamine) (acceptor substrate is derived from bovine gamma-globulin; product: i.e. GnGnF-bi-Asn-PABA) [Uozumi 1996a, Uozumi 1996b]; GDP-L-fucose + N4-[N-acetyl-beta-D-glucosaminyl-(1-2)-alpha-D-mannosyl-(1-3)-[N-acetyl-beta-D-glucosaminyl-(1-2)-alpha-D-mannosyl-(1-6)]-beta-D-mannosyl-(1-4)-N-acetyl-beta-D-glucosaminyl-(1-4)-N-acetyl-beta-D-glucosaminyl]asparagine -> GDP + N4-[N-acetyl-beta-D-glucosaminyl-(1-2)-alpha-D-mannosyl-(1-3)-[N-acetyl-beta-D-glucosaminyl-(1-2)-alpha-D-mannosyl-(1-6)]-beta-D-mannosyl-(1-4)-N-acetyl-beta-D-glucosaminyl-(1-4)-[alpha-L-fucosyl-(1-6)]-N-acetyl-beta-D-glucosaminyl]asparagine [Miyoshi 1999]
Metals and ions in Rattus norvegicus: Mn2+ (activation, 10fold at 50 mM) [Wang 1996]
Inhibitors (-) in Rattus norvegicus: streptavidin (inhibition due to stereochemical blockage of the fucosylation site) [Shao 1994]
Specific activity in Rattus norvegicus: assay method development [Wang 1996]; fluorescent assay method development, structural analysis of the reaction product, kinetics [Uozumi 1996a]; 0.00000017 µmol/min/mg (fetal liver) [Uozumi 1996a]; 0.00000026 µmol/min/mg (adult liver) [Uozumi 1996a]; 0.00000037 µmol/min/mg (hepatoma cell line AH-66) [Uozumi 1996a]; 0.00000072 µmol/min/mg (DAB-induced hepatoma cell) [Uozumi 1996a]; 0.0000025 µmol/min/mg (hepatoma cell line AH-130) [Uozumi 1996a]; 0.00000036 µmol/min/mg (kidney) [Uozumi 1996b]; 0.00000076 µmol/min/mg (lung) [Uozumi 1996b]; 0.000001 µmol/min/mg (stomach) [Uozumi 1996b]; 0.0000025 µmol/min/mg (testis) [Uozumi 1996b]; 0.0000032 µmol/min/mg (spleen) [Uozumi 1996b]; 0.0000122 µmol/min/mg (brain) [Uozumi 1996b]
Localisation in Rattus norvegicus: membrane (enzyme has a cytosolic part and a stem region which is very suceptible to proteolysis) [Wang 1996]; Golgi membrane [Shao 1994]; no mRNA expression in pancreas and liver [Miyoshi 1999]
Source tissue in Rattus norvegicus: liver [Wang 1996, Shao 1994, Miyoshi 1999]; brain [Uozumi 1996a, Uozumi 1996b, Miyoshi 1999]; hepatoma cell (DAB-induced hepatoma) [Uozumi 1996a]; liver (fetal and adult) [Uozumi 1996a]; serum [Uozumi 1996a, Miyoshi 1999]; spleen [Uozumi 1996a, Uozumi 1996b]; Yoshida AH-130 cell [Uozumi 1996a]; Yoshida AH-66 cell [Uozumi 1996a]; commercial preparation [Uozumi 1996b]; lung [Uozumi 1996b]; stomach [Uozumi 1996b]; testis [Uozumi 1996b]; hepatoma cell (expression in hepatoma tissues and their surrounding tissues and in tissues with chronic disease, overview) [Miyoshi 1999]; intestine [Miyoshi 1999]
pH optimum in Rattus norvegicus: 7 (assay at) [Wang 1996]; 6.7 (assay at) [Shao 1994]; 5.5 (liver) [Uozumi 1996a]; 6.5 (spleen) [Uozumi 1996a]; 7 (brain and serum) [Uozumi 1996a]; 7 [Uozumi 1996b]
Temperature optimum in Rattus norvegicus: 37 °C (assay at) [Wang 1996, Uozumi 1996a, Uozumi 1996b]
Storage in Rattus norvegicus: -20°C, no loss of activity, at least 1 month [Wang 1996]
Reaction and mechanism in Sus scrofa: GDP-beta-L-fucose + N4-[beta-D-GlcNAc-(1->2)-alpha-D-Man-(1->3)-[beta-D-GlcNAc-(1->2)-alpha-D-Man-(1->6)]-beta-D-Man-(1->4)-beta-D-GlcNAc-(1->4)-beta-D-GlcNAc]-L-asparaginyl-[protein] = GDP + N4-[beta-D-GlcNAc-(1->2)-alpha-D-Man-(1->3)-[beta-D-GlcNAc-(1->2)-alpha-D-Man-(1->6)]-beta-D-Man-(1->4)-beta-D-GlcNAc-(1->4)-[alpha-L-Fuc-(1->6)]-beta-D-GlcNAc]-L-asparaginyl-[protein] (alpha-2- and alpha-6-fucosyltransferases, from eukaryotic and prokaryotic origin, are grouped into a superfamily due to structural features and consensus peptide motifs in the catalytic domain) [Breton 1998]; GDP-beta-L-fucose + N4-[beta-D-GlcNAc-(1->2)-alpha-D-Man-(1->3)-[beta-D-GlcNAc-(1->2)-alpha-D-Man-(1->6)]-beta-D-Man-(1->4)-beta-D-GlcNAc-(1->4)-beta-D-GlcNAc]-L-asparaginyl-[protein] = GDP + N4-[beta-D-GlcNAc-(1->2)-alpha-D-Man-(1->3)-[beta-D-GlcNAc-(1->2)-alpha-D-Man-(1->6)]-beta-D-Man-(1->4)-beta-D-GlcNAc-(1->4)-[alpha-L-Fuc-(1->6)]-beta-D-GlcNAc]-L-asparaginyl-[protein] (type II transmembrane protein) [Miyoshi 1999]
Natural substrates and products in Sus scrofa: GDP-L-fucose + N4-[N-acetyl-beta-D-glucosaminyl-(1-2)-alpha-D-mannosyl-(1-3)-[N-acetyl-beta-D-glucosaminyl-(1-2)-alpha-D-mannosyl-(1-6)]-beta-D-mannosyl-(1-4)-N-acetyl-beta-D-glucosaminyl-(1-4)-N-acetyl-beta-D-glucosaminy]asparagine -> GDP + N4-[N-acetyl-beta-D-glucosaminyl-(1-2)-alpha-D-mannosyl-(1-3)-[N-acetyl-beta-D-glucosaminyl-(1-2)-alpha-D-mannosyl-(1-6)]-beta-D-mannosyl-(1-4)-N-acetyl-beta-D-glucosaminyl-(1-4)-[alpha-L-fucosyl-(1-6)]-N-acetyl-beta-D-glucosaminyl]asparagine (i.e. GnGn-peptide) [Struppe 2000]
Substrates and products in Sus scrofa: GDP-L-fucose + N4-[N-acetyl-beta-D-glucosaminyl-(1-2)-alpha-D-mannosyl-(1-3)-[N-acetyl-beta-D-glucosaminyl-(1-2)-alpha-D-mannosyl-(1-6)]-beta-D-mannosyl-(1-4)-N-acetyl-beta-D-glucosaminyl-(1-4)-N-acetyl-beta-D-glucosaminyl]asparagine -> GDP + N4-[N-acetyl-beta-D-glucosaminyl-(1-2)-alpha-D-mannosyl-(1-3)-[N-acetyl-beta-D-glucosaminyl-(1-2)-alpha-D-mannosyl-(1-6)]-beta-D-mannosyl-(1-4)-N-acetyl-beta-D-glucosaminyl-(1-4)-[alpha-L-fucosyl-(1-6)]-N-acetyl-beta-D-glucosaminyl]asparagine (i.e. GnGn-peptide) [Uozumi 1996a, Uozumi 1996b, Yanagidani 1997, Struppe 2000]; GDP-L-fucose + N4-[N-acetyl-beta-D-glucosaminyl-(1-2)-alpha-D-mannosyl-(1-3)-[N-acetyl-beta-D-glucosaminyl-(1-2)-alpha-D-mannosyl-(1-6)]-beta-D-mannosyl-(1-4)-N-acetyl-beta-D-glucosaminyl-(1-4)-N-acetyl-beta-D-glucosaminyl]asparagine-bi-(4-(2-pyridylamino)butylamine) -> GDP + N4-[N-acetyl-beta-D-glucosaminyl-(1-2)-alpha-D-mannosyl-(1-3)-[N-acetyl-beta-D-glucosaminyl-(1-2)-alpha-D-mannosyl-(1-6)]-beta-D-mannosyl-(1-4)-N-acetyl-beta-D-glucosaminyl-(1-4)-[alpha-L-fucosyl-(1-6)]-N-acetyl-beta-D-glucosaminyl]asparagine-bi-(4-(2-pyridylamino)butylamine) (i.e. GnGn-bi-Asn-PABA, synthetic substrate, fluorescent assay; product: i.e. GnGnF-bi-Asn-PABA) [Uozumi 1996a, Uozumi 1996b, Yanagidani 1997]; GDP-L-fucose + N4-[N-acetyl-beta-D-glucosaminyl-(1-2)-alpha-D-mannosyl-(1-3)-[N-acetyl-beta-D-glucosaminyl-(1-2)-alpha-D-mannosyl-(1-6)]-beta-D-mannosyl-(1-4)-N-acetyl-beta-D-glucosaminyl-(1-4)-N-acetyl-beta-D-glucosaminyl]asparagine-bi-(4-(2-pyridylamino)butylamine) -> GDP + N4-[N-acetyl-beta-D-glucosaminyl-(1-2)-alpha-D-mannosyl-(1-3)-[N-acetyl-beta-D-glucosaminyl-(1-2)-alpha-D-mannosyl-(1-6)]-beta-D-mannosyl-(1-4)-N-acetyl-beta-D-glucosaminyl-(1-4)-[alpha-L-fucosyl-(1-6)]-N-acetyl-beta-D-glucosaminyl]asparagine-bi-(4-(2-pyridylamino)butylamine) (acceptor substrate is derived from bovine gamma-globulin; product: i.e. GnGnF-bi-Asn-PABA) [Uozumi 1996a, Uozumi 1996b, Yanagidani 1997]; GDP-L-fucose + N4-[N-acetyl-beta-D-glucosaminyl-(1-2)-alpha-D-mannosyl-(1-3)-[N-acetyl-beta-D-glucosaminyl-(1-2)-alpha-D-mannosyl-(1-6)]-beta-D-mannosyl-(1-4)-N-acetyl-beta-D-glucosaminyl-(1-4)-N-acetyl-beta-D-glucosaminyl]asparagine -> GDP + N4-[N-acetyl-beta-D-glucosaminyl-(1-2)-alpha-D-mannosyl-(1-3)-[N-acetyl-beta-D-glucosaminyl-(1-2)-alpha-D-mannosyl-(1-6)]-beta-D-mannosyl-(1-4)-N-acetyl-beta-D-glucosaminyl-(1-4)-[alpha-L-fucosyl-(1-6)]-N-acetyl-beta-D-glucosaminyl]asparagine [Miyoshi 1999]; GDP-L-fucose + N4-[N-acetyl-beta-D-glucosaminyl-(1-2)-alpha-D-mannosyl-(1-3)-[N-acetyl-beta-D-glucosaminyl-(1-2)-alpha-D-mannosyl-(1-6)]-beta-D-mannosyl-(1-4)-N-acetyl-beta-D-glucosaminyl-(1-4)-N-acetyl-beta-D-glucosaminyl]asparagine-bi-(4-(2-pyridylamino)butylamine) -> GDP + N4-[N-acetyl-beta-D-glucosaminyl-(1-2)-alpha-D-mannosyl-(1-3)-[N-acetyl-beta-D-glucosaminyl-(1-2)-alpha-D-mannosyl-(1-6)]-beta-D-mannosyl-(1-4)-N-acetyl-beta-D-glucosaminyl-(1-4)-[alpha-L-fucosyl-(1-6)]-N-acetyl-beta-D-glucosaminyl]asparagine-bi-(4-(2-pyridylamino)butylamine) [Miyoshi 1999]
Inhibitors (-) in Sus scrofa: Cu2+ (strong inhibition) [Uozumi 1996b]; Mn2+ (slight inhibition) [Uozumi 1996b, Struppe 2000]; no inhibition by EDTA, Mg2+, Ca2+ [Uozumi 1996b, Yanagidani 1997]; Ni2+ (strong inhibition) [Uozumi 1996b]; Cu2+ [Yanagidani 1997, Struppe 2000, Miyoshi 1999]; Ni2+ [Yanagidani 1997, Struppe 2000, Miyoshi 1999]; N-ethylmaleimide (not affected by) [Struppe 2000]
KM in Sus scrofa: 0.0174 mM for N4-[N-acetyl-beta-D-glucosaminyl-(1-2)-alpha-D-mannosyl-(1-3)-[N-acetyl-beta-D-glucosaminyl-(1-2)-alpha-D-mannosyl-(1-6)]-beta-D-mannosyl-(1-4)-N-acetyl-beta-D-glucosaminyl-(1-4)-N-acetyl-beta-D-glucosaminyl]asparagine-bi-(4-(2-pyridylamino)butylamine) (liver) [Uozumi 1996a]; 0.046 mM for GDP-L-fucose (liver) [Uozumi 1996a]; 0.025 mM for N4-[N-acetyl-beta-D-glucosaminyl-(1-2)-alpha-D-mannosyl-(1-3)-[N-acetyl-beta-D-glucosaminyl-(1-2)-alpha-D-mannosyl-(1-6)]-beta-D-mannosyl-(1-4)-N-acetyl-beta-D-glucosaminyl-(1-4)-N-acetyl-beta-D-glucosaminyl]asparagine-bi-(4-(2-pyridylamino)butylamine) [Uozumi 1996b, Miyoshi 1999]; 0.046 mM for GDP-L-fucose [Uozumi 1996b, Miyoshi 1999]
Specific activity in Sus scrofa: fluorescent assay method development, structural analysis of the reaction product, kinetics [Uozumi 1996a]; 0.000039 µmol/min/mg (recombinant enzyme from COS-1 cells) [Uozumi 1996b]; 4.37 µmol/min/mg (purified enzyme) [Uozumi 1996b]
Localisation in Sus scrofa: microsome [Uozumi 1996a]
Source tissue in Sus scrofa: brain [Uozumi 1996a, Uozumi 1996b, Yanagidani 1997, Struppe 2000, Miyoshi 1999]; liver [Uozumi 1996a, Struppe 2000, Miyoshi 1999]; lung [Uozumi 1996b, Struppe 2000]; heart [Struppe 2000]
Post-translational modification in Sus scrofa: no glycoprotein (no N-glycosylation sites in predicted amino acid sequence) [Yanagidani 1997, Miyoshi 1999]
Subunits in Sus scrofa: x * 58000, SDS-PAGE [Uozumi 1996b, Miyoshi 1999]
Molecular weight in Sus scrofa: amino acid sequence, alignment and comparison [Uozumi 1996b, Yanagidani 1997, Miyoshi 1999]; 58000 Da (x * 58000, SDS-PAGE) [Uozumi 1996b, Miyoshi 1999]; amino acid sequence alignment and comparison of conserved regions, consensus peptide motif [Breton 1998, Miyoshi 1999]; hydrophobic cluster analysis, peptide motif regions [Breton 1998]
pH optimum in Sus scrofa: 5.6 (liver microsomes) [Uozumi 1996a]; 7 [Uozumi 1996a, Uozumi 1996b]; pI: 7.0 [Uozumi 1996b]; overview: tissue specific pH-optima [Struppe 2000]
Temperature optimum in Sus scrofa: 37 °C [Uozumi 1996a, Uozumi 1996b]; 30-37 °C [Yanagidani 1997, Miyoshi 1999]
pH stability in Sus scrofa: 4-10 [Yanagidani 1997, Miyoshi 1999]; 4-9 [Struppe 2000]
Storage in Sus scrofa: -20°C to 37°C: 24 h, no loss of activity [Struppe 2000]
Organic solvents in Sus scrofa: acetonitrile (10%, stable) [Struppe 2000]; Methanol (10%, stable) [Struppe 2000]
Cloning in Sus scrofa: expression in COS-1 cells, DNA sequence determination and analysis [Uozumi 1996b]
Purification in Sus scrofa: large scale, from brain by affinity chromatography with GDP-hexanolamine resin and GnGn-bi-Asn-resin [Uozumi 1996b]; partially from several organs [Struppe 2000]
Substrates and products in Cricetulus griseus: GDP-L-fucose + factor VII EGF-1 domain -> GDP + L-fucose alpha-1,6 bound to the asparagine-linked N-acetylglucosamine of the factor VII EGF-1 domain (recombinant human acceptor substrate, with and without His-tag; product: fucose is attached through an o-glycosidic linkage to a conserved serine or threonine residue) [Wang 1996, Wang 1998]; synthetic peptides of 5 proteins which contain O-linked fucose do not serve as acceptor substrates, overview [Wang 1996]; GDP-L-fucose + factor VII EGF-1 domain -> GDP + L-fucose alpha-1,6 bound to the asparagine-linked N-acetylglucosamine of the factor VII EGF-1 domain (investigation of acceptor substrate specificity via site-directed mutagenesis of the factor VII EGF-1 domain leading to several structures, only some of which serve as substrates, overview; product: fucose is attached through an o-glycosidic linkage to a conserved serine or threonine residue) [Wang 1998]
Metals and ions in Cricetulus griseus: Ca2+ (activation) [Wang 1996, Wang 1998]; Mn2+ (activation, 10fold at 50 mM) [Wang 1996]; no effect of EDTA [Wang 1996, Wang 1998]; Ni2+ (activation) [Wang 1996, Wang 1998]; Cd2+ (activation) [Wang 1998]; Co2+ (activation) [Wang 1998]; Mg2+ (activation) [Wang 1998]; Mn2+ (activation, 17fold at 50 mM) [Wang 1998]
Inhibitors (-) in Cricetulus griseus: Cu2+ [Wang 1998]; Fe2+ [Wang 1998]; Zn2+ [Wang 1998]
KM in Cricetulus griseus: 0.006 mM for GDP-L-fucose [Wang 1998]; 0.011 mM for factor VII EGF-1 domain (His-tagged substrate) [Wang 1998]; 0.015 mM for factor VII EGF-1 domain [Wang 1998]
Specific activity in Cricetulus griseus: assay method development [Wang 1996]; 0.784 µmol/min/mg (purified enzyme) [Wang 1998]
Expression in Cricetulus griseus: down-regulated (in knockdown mutants only 2 and 3% residual expression levels of FuT8) [Beuger 2009]
Localisation in Cricetulus griseus: membrane (enzyme has a cytosolic part and a stem region which is very suceptible to proteolysis) [Wang 1996]
Source tissue in Cricetulus griseus: CHO cell [Wang 1996, Wang 1998, Beuger 2009]
Post-translational modification in Cricetulus griseus: glycoprotein (contains more than 1 high-mannose type oligosaccharide chain with a total MW of 4000) [Wang 1998]
Variants in Cricetulus griseus: knockdown mutant by constitutive expression of short-hairpin RNA against FuT8 [Beuger 2009]
Subunits in Cricetulus griseus: x * 44000, SDS-PAGE [Wang 1998]
Molecular weight in Cricetulus griseus: 44000 Da (x * 44000, SDS-PAGE) [Wang 1998]
pH optimum in Cricetulus griseus: 7 (assay at) [Wang 1996, Wang 1998]
Temperature optimum in Cricetulus griseus: 37 °C (assay at) [Wang 1996, Wang 1998]
Storage in Cricetulus griseus: -20°C, no loss of activity, at least 1 month [Wang 1996]
Purification in Cricetulus griseus: partially from CHO cell culture [Wang 1996]
Natural substrates and products in Bos taurus: GDP-L-fucose + N4-[N-acetyl-beta-D-glucosaminyl-(1-2)-alpha-D-mannosyl-(1-3)-[N-acetyl-beta-D-glucosaminyl-(1-2)-alpha-D-mannosyl-(1-6)]-beta-D-mannosyl-(1-4)-N-acetyl-beta-D-glucosaminyl-(1-4)-N-acetyl-beta-D-glucosaminy]asparagine -> GDP + N4-[N-acetyl-beta-D-glucosaminyl-(1-2)-alpha-D-mannosyl-(1-3)-[N-acetyl-beta-D-glucosaminyl-(1-2)-alpha-D-mannosyl-(1-6)]-beta-D-mannosyl-(1-4)-N-acetyl-beta-D-glucosaminyl-(1-4)-[alpha-L-fucosyl-(1-6)]-N-acetyl-beta-D-glucosaminyl]asparagine (i.e. GnGn-peptide) [Struppe 2000]
Substrates and products in Bos taurus: GDP-L-fucose + N4-[N-acetyl-beta-D-glucosaminyl-(1-2)-alpha-D-mannosyl-(1-3)-[N-acetyl-beta-D-glucosaminyl-(1-2)-alpha-D-mannosyl-(1-6)]-beta-D-mannosyl-(1-4)-N-acetyl-beta-D-glucosaminyl-(1-4)-N-acetyl-beta-D-glucosaminyl]asparagine -> GDP + N4-[N-acetyl-beta-D-glucosaminyl-(1-2)-alpha-D-mannosyl-(1-3)-[N-acetyl-beta-D-glucosaminyl-(1-2)-alpha-D-mannosyl-(1-6)]-beta-D-mannosyl-(1-4)-N-acetyl-beta-D-glucosaminyl-(1-4)-[alpha-L-fucosyl-(1-6)]-N-acetyl-beta-D-glucosaminyl]asparagine (i.e. GnGn-peptide) [Struppe 2000]
Metals and ions in Bos taurus: Ba2+ (slight activation) [Struppe 2000]; Ca2+ (activation) [Struppe 2000]; Mg2+ (slight activation) [Struppe 2000]; Mn2+ (activation) [Struppe 2000]; no effect of Ca2+, Co2+ [Struppe 2000]; effect of divalent metal ions is tissue-dependent [Struppe 2000]
Inhibitors (-) in Bos taurus: Cu2+ (complete inhibition) [Struppe 2000]; EDTA (slight inhibition) [Struppe 2000]; no effect of Ca2+, Co2+ [Struppe 2000]; Ni2+ [Struppe 2000]; Zn2+ (strong inhibition) [Struppe 2000]
Source tissue in Bos taurus: brain [Struppe 2000]; commercial preparation (kidney) [Struppe 2000]; heart [Struppe 2000]; liver [Struppe 2000]; lung [Struppe 2000]
pH optimum in Bos taurus: overview: tissue specific pH-optima [Struppe 2000]
pH stability in Bos taurus: 4-9 [Struppe 2000]
Storage in Bos taurus: -20°C to 37°C: 24 h, no loss of activity [Struppe 2000]
Organic solvents in Bos taurus: acetonitrile (10%, stable) [Struppe 2000]; Methanol (10%, stable) [Struppe 2000]
Purification in Bos taurus: partially from several organs [Struppe 2000]
Natural substrates and products in Bombyx mori: GDP-beta-L-fucose + N4-[N-acetyl-beta-D-glucosaminyl-(1->2)-alpha-D-mannosyl-(1->3)-[N-acetyl-beta-D-glucosaminyl-(1->2)-alpha-D-mannosyl-(1->6)]-beta-D-mannosyl-(1->4)-N-acetyl-beta-D-glucosaminyl-(1->4)-N-acetyl-beta-D-glucosaminyl]asparagine -> GDP + N4-[N-acetyl-beta-D-glucosaminyl-(1->2)-alpha-D-mannosyl-(1->3)-[N-acetyl-beta-D-glucosaminyl-(1->2)-alpha-D-mannosyl-(1->6)]-beta-D-mannosyl-(1->4)-N-acetyl-beta-D-glucosaminyl-(1->4)-[alpha-L-fucosyl-(1->6)]-N-acetyl-beta-D-glucosaminyl]asparagine [Ihara 2014]
Substrates and products in Bombyx mori: GDP-L-fucose + Man-alpha-(1-6)-[Man-alpha-(1-3)-]-beta-D-mannosyl-(1-4)-N-acetyl-beta-D-glucosaminyl-(1-4)-N-acetyl-beta-D-glucosaminyl-asparagine -> GDP + Man-alpha-(1-6)-[Man-alpha-(1-3)-]-beta-D-mannosyl-(1-4)-N-acetyl-beta-D-glucosaminyl-(1-4)-[alpha-L-fucosyl-(1-6)]-N-acetyl-beta-D-glucosaminyl-asparagine (dependent on terminal N-acetylglucosamine) [Altmann 1993]; GDP-L-fucose + Man-alpha-(1-6)-[Man-alpha-(1-3)-]-beta-D-mannosyl-(1-4)-N-acetyl-beta-D-glucosaminyl-(1-4)-N-acetyl-beta-D-glucosaminyl-asparagine -> GDP + Man-alpha-(1-6)-[Man-alpha-(1-3)-]-beta-D-mannosyl-(1-4)-N-acetyl-beta-D-glucosaminyl-(1-4)-[alpha-L-fucosyl-(1-6)]-N-acetyl-beta-D-glucosaminyl-asparagine (i.e. MM-peptide) [Altmann 1993]; GDP-L-fucose + N4-[N-acetyl-beta-D-glucosaminyl-(1-2)-alpha-D-mannosyl-(1-3)-[N-acetyl-beta-D-glucosaminyl-(1-2)-alpha-D-mannosyl-(1-6)]-beta-D-mannosyl-(1-4)-N-acetyl-beta-D-glucosaminyl-(1-4)-N-acetyl-beta-D-glucosaminyl]asparagine -> GDP + N4-[N-acetyl-beta-D-glucosaminyl-(1-2)-alpha-D-mannosyl-(1-3)-[N-acetyl-beta-D-glucosaminyl-(1-2)-alpha-D-mannosyl-(1-6)]-beta-D-mannosyl-(1-4)-N-acetyl-beta-D-glucosaminyl-(1-4)-[alpha-L-fucosyl-(1-6)]-N-acetyl-beta-D-glucosaminyl]asparagine (dependent on terminal N-acetylglucosamine of the alpha-1,3 arm) [Altmann 1993]; GDP-L-fucose + N4-[N-acetyl-beta-D-glucosaminyl-(1-2)-alpha-D-mannosyl-(1-3)-[N-acetyl-beta-D-glucosaminyl-(1-2)-alpha-D-mannosyl-(1-6)]-beta-D-mannosyl-(1-4)-N-acetyl-beta-D-glucosaminyl-(1-4)-N-acetyl-beta-D-glucosaminyl]asparagine -> GDP + N4-[N-acetyl-beta-D-glucosaminyl-(1-2)-alpha-D-mannosyl-(1-3)-[N-acetyl-beta-D-glucosaminyl-(1-2)-alpha-D-mannosyl-(1-6)]-beta-D-mannosyl-(1-4)-N-acetyl-beta-D-glucosaminyl-(1-4)-[alpha-L-fucosyl-(1-6)]-N-acetyl-beta-D-glucosaminyl]asparagine (i.e. GnGn-peptide) [Altmann 1993]; GDP-L-fucose + N4-[N-acetyl-beta-D-glucosaminyl-(1-2)-alpha-D-mannosyl-(1-3)-[N-acetyl-beta-D-glucosaminyl-(1-2)-alpha-D-mannosyl-(1-6)]-beta-D-mannosyl-(1-4)-N-acetyl-beta-D-glucosaminyl-(1-4)-N-acetyl-beta-D-glucosaminyl]asparagine -> GDP + N4-[N-acetyl-beta-D-glucosaminyl-(1-2)-alpha-D-mannosyl-(1-3)-[N-acetyl-beta-D-glucosaminyl-(1-2)-alpha-D-mannosyl-(1-6)]-beta-D-mannosyl-(1-4)-N-acetyl-beta-D-glucosaminyl-(1-4)-[alpha-L-fucosyl-(1-6)]-N-acetyl-beta-D-glucosaminyl]asparagine (best acceptor substrate) [Altmann 1993]
Specific activity in Bombyx mori: 0.000035 µmol/min/mg [Altmann 1993]
Post-translational modification in Bombyx mori: glycoprotein (Asn-183 and Asn-341 are the consensus sites for N-glycosylation) [Ihara 2014]
Variants in Bombyx mori: C46A (the mutant shows wild type activity) [Ihara 2014]; N183/341Q (the mutant shows reduced activity compared to the wild type enzyme) [Ihara 2014]; N183D (the mutant shows reduced activity compared to the wild type enzyme) [Ihara 2014]; N183D/N341D (the mutant shows reduced activity compared to the wild type enzyme) [Ihara 2014]; N183Q (the mutant shows wild type activity) [Ihara 2014]; N341D (the mutant shows reduced activity compared to the wild type enzyme) [Ihara 2014]; N341Q (the mutant shows reduced activity compared to the wild type enzyme) [Ihara 2014]; R359A (inactive) [Ihara 2014]
Subunits in Bombyx mori: homodimer (2 * 66000, SDS-PAGE) [Ihara 2014]
Molecular weight in Bombyx mori: 66000 Da (2 * 66000, SDS-PAGE) [Ihara 2014]; 120000 Da (gel filtration) [Ihara 2014]
Cloning in Bombyx mori: expressed in Sf21 insect cells [Ihara 2014]
Natural substrates and products in Oryctolagus cuniculus: GDP-L-fucose + N4-[N-acetyl-beta-D-glucosaminyl-(1-2)-alpha-D-mannosyl-(1-3)-[N-acetyl-beta-D-glucosaminyl-(1-2)-alpha-D-mannosyl-(1-6)]-beta-D-mannosyl-(1-4)-N-acetyl-beta-D-glucosaminyl-(1-4)-N-acetyl-beta-D-glucosaminy]asparagine -> GDP + N4-[N-acetyl-beta-D-glucosaminyl-(1-2)-alpha-D-mannosyl-(1-3)-[N-acetyl-beta-D-glucosaminyl-(1-2)-alpha-D-mannosyl-(1-6)]-beta-D-mannosyl-(1-4)-N-acetyl-beta-D-glucosaminyl-(1-4)-[alpha-L-fucosyl-(1-6)]-N-acetyl-beta-D-glucosaminyl]asparagine (i.e. GnGn-peptide) [Struppe 2000]
Substrates and products in Oryctolagus cuniculus: GDP-L-fucose + N4-[N-acetyl-beta-D-glucosaminyl-(1-2)-alpha-D-mannosyl-(1-3)-[N-acetyl-beta-D-glucosaminyl-(1-2)-alpha-D-mannosyl-(1-6)]-beta-D-mannosyl-(1-4)-N-acetyl-beta-D-glucosaminyl-(1-4)-N-acetyl-beta-D-glucosaminyl]asparagine -> GDP + N4-[N-acetyl-beta-D-glucosaminyl-(1-2)-alpha-D-mannosyl-(1-3)-[N-acetyl-beta-D-glucosaminyl-(1-2)-alpha-D-mannosyl-(1-6)]-beta-D-mannosyl-(1-4)-N-acetyl-beta-D-glucosaminyl-(1-4)-[alpha-L-fucosyl-(1-6)]-N-acetyl-beta-D-glucosaminyl]asparagine (i.e. GnGn-peptide) [Struppe 2000]
Metals and ions in Oryctolagus cuniculus: Ba2+ (activation) [Struppe 2000]; Ca2+ (activation) [Struppe 2000]; Co2+ (activation) [Struppe 2000]; Mg2+ (slight activation) [Struppe 2000]; Mn2+ (activation) [Struppe 2000]; effect of divalent metal ions is tissue-dependent [Struppe 2000]; no effect of EDTA, Ni2+ [Struppe 2000]
Inhibitors (-) in Oryctolagus cuniculus: Cu2+ (complete inhibition) [Struppe 2000]; no effect of EDTA, Ni2+ [Struppe 2000]; N-ethylmaleimide (slight inhibition) [Struppe 2000]; Zn2+ (strong inhibition) [Struppe 2000]
Source tissue in Oryctolagus cuniculus: brain [Struppe 2000]; heart [Struppe 2000]; liver [Struppe 2000]; lung [Struppe 2000]
pH optimum in Oryctolagus cuniculus: overview: tissue specific pH-optima [Struppe 2000]
pH stability in Oryctolagus cuniculus: 4-9 [Struppe 2000]
Storage in Oryctolagus cuniculus: -20°C to 37°C: 24 h, no loss of activity [Struppe 2000]
Organic solvents in Oryctolagus cuniculus: acetonitrile (10%, stable) [Struppe 2000]; Methanol (10%, stable) [Struppe 2000]
Purification in Oryctolagus cuniculus: partially from several organs [Struppe 2000]
Natural substrates and products in Ovis aries: GDP-L-fucose + N4-[N-acetyl-beta-D-glucosaminyl-(1-2)-alpha-D-mannosyl-(1-3)-[N-acetyl-beta-D-glucosaminyl-(1-2)-alpha-D-mannosyl-(1-6)]-beta-D-mannosyl-(1-4)-N-acetyl-beta-D-glucosaminyl-(1-4)-N-acetyl-beta-D-glucosaminy]asparagine -> GDP + N4-[N-acetyl-beta-D-glucosaminyl-(1-2)-alpha-D-mannosyl-(1-3)-[N-acetyl-beta-D-glucosaminyl-(1-2)-alpha-D-mannosyl-(1-6)]-beta-D-mannosyl-(1-4)-N-acetyl-beta-D-glucosaminyl-(1-4)-[alpha-L-fucosyl-(1-6)]-N-acetyl-beta-D-glucosaminyl]asparagine (i.e. GnGn-peptide) [Struppe 2000]
Substrates and products in Ovis aries: GDP-L-fucose + N4-[N-acetyl-beta-D-glucosaminyl-(1-2)-alpha-D-mannosyl-(1-3)-[N-acetyl-beta-D-glucosaminyl-(1-2)-alpha-D-mannosyl-(1-6)]-beta-D-mannosyl-(1-4)-N-acetyl-beta-D-glucosaminyl-(1-4)-N-acetyl-beta-D-glucosaminyl]asparagine -> GDP + N4-[N-acetyl-beta-D-glucosaminyl-(1-2)-alpha-D-mannosyl-(1-3)-[N-acetyl-beta-D-glucosaminyl-(1-2)-alpha-D-mannosyl-(1-6)]-beta-D-mannosyl-(1-4)-N-acetyl-beta-D-glucosaminyl-(1-4)-[alpha-L-fucosyl-(1-6)]-N-acetyl-beta-D-glucosaminyl]asparagine (i.e. GnGn-peptide) [Struppe 2000]
Metals and ions in Ovis aries: effect of divalent metal ions is tissue-dependent [Struppe 2000]; no effect of EDTA, Ba2+ [Struppe 2000]
Inhibitors (-) in Ovis aries: Ca2+ [Struppe 2000]; Co2+ [Struppe 2000]; Cu2+ (complete inhibition) [Struppe 2000]; Mg2+ (slight inhibition) [Struppe 2000]; Mn2+ (slight inhibition) [Struppe 2000]; no effect of EDTA, Ba2+ [Struppe 2000]; N-ethylmaleimide (not affected by) [Struppe 2000]; Ni2+ [Struppe 2000]; Zn2+ (strong inhibition) [Struppe 2000]
Source tissue in Ovis aries: brain [Struppe 2000]; heart [Struppe 2000]; liver [Struppe 2000]; lung [Struppe 2000]
pH optimum in Ovis aries: overview: tissue specific pH-optima [Struppe 2000]
pH stability in Ovis aries: 4-9 [Struppe 2000]
Storage in Ovis aries: -20°C to 37°C: 24 h, no loss of activity [Struppe 2000]
Organic solvents in Ovis aries: acetonitrile (10%, stable) [Struppe 2000]; Methanol (10%, stable) [Struppe 2000]
Purification in Ovis aries: partially from several organs [Struppe 2000]

Enzyme: EC 2.4.1.68: glycoprotein 6-alpha-L-fucosyltransferase.
Protein in Rattus norvegicus: studied in [Wang 1996, Shao 1994, Uozumi 1996a, Uozumi 1996b, Miyoshi 1999]
Names used in Rattus norvegicus: alpha1,6-fucosyltransferase [Shao 1994]; GDP-L-fucose:2-acetamido-2-deoxy-beta-D-glucoside 6-alpha-L-fucosyltransferase (Fuc-Asn-linked N-acetylglucosamine) [Shao 1994]; alpha1-6FucT [Uozumi 1996a, Uozumi 1996b]
Protein in Sus scrofa: studied in [Uozumi 1996a, Uozumi 1996b, Yanagidani 1997, Struppe 2000]; FUT8 (P79282) (gene FUT8) [Breton 1998]; FUT8 (P79282) [Miyoshi 1999]
Names used in Sus scrofa: alpha1-6FucT [Uozumi 1996a, Uozumi 1996b, Yanagidani 1997]
Protein in Cricetulus griseus: studied in [Wang 1996, Wang 1998, Beuger 2009]
Names used in Cricetulus griseus: alpha-1,6-fucosyltransferase [Beuger 2009]; fucosyltransferase 8 [Beuger 2009]; FUT8 [Beuger 2009]
Protein in Bos taurus: studied in [Struppe 2000]
Protein in Bombyx mori: Bm-N cells [Altmann 1993]; A0A060PLD2 [Ihara 2014]
Names used in Bombyx mori: alpha1,6-fucosyltransferase [Ihara 2014]; alpha1,6FucT [Ihara 2014]
Protein in Oryctolagus cuniculus: studied in [Struppe 2000]
Protein in Ovis aries: studied in [Struppe 2000]

References:
[Wang 1996] Wang, Y.; Lee, G.F.; Kelley, R.F.; Spellman, M.W. Identification of a GDP-L-fucose:polypeptide fucosyltransferase and enzymic addition of O-linked fucose to EGF domains (1996), Glycobiology, 6, 837-842.
[Wang 1998] Wang, Y.; Spellman, M.W. Purification and characterization of a GDP-fucose:polypeptide fucosyltransferase from Chinese hamster ovary cells (1998), J. Biol. Chem., 273, 8112-8118.
[Altmann 1993] Altmann, F.; Kornfeld, G.; Dalik, T.; Staudacher, E.; Glossl, J. Processing of asparagine-linked oligosaccharides in insect cells. N-acetylglucosaminyltransferase I and II activities in cultured lepidopteran cells (1993), Glycobiology, 3, 619-625.
[Shao 1994] Shao, M.C.; Sokolik, C.W.; Wold, F. Specificity studies of the GDP-[L]-fucose:2-acetamido-2-deoxy-beta-[D]-glucoside (Fuc-Asn-linked GlcNAc) 6-alpha-[L]-fucosyltransferase from rat-liver Golgi membranes (1994), Carbohydr. Res., 251, 163-173.
[Uozumi 1996a] Uozumi, N.; Teshima, T.; Yamamoto, T.; Nishikawa, A.; Gao, Y.E.; Miyoshi, E.; Gao, C.X.; Noda, K.; Islam, K.N.; et al. A fluorescent assay method for GDP-L-Fuc:N-acetyl-beta-D-glucosaminide alpha1-6fucosyltransferase activity, involving high performance liquid chromatography (1996), J. Biochem., 120, 385-392.
[Uozumi 1996b] Uozumi, N.; Yanagidani, S.; Miyoshi, E.; Ihara, Y.; Sakuma, T.; Gao, C.X.; Teshima, T.; Fujii, S.; Shiba, T.; Taniguchi, N. Purification and cDNA cloning of porcine brain GDP-L-Fuc:N-acetyl-beta-D-glucosaminide alpha1->6fucosyltransferase (1996), J. Biol. Chem., 271, 27810-27817.
[Yanagidani 1997] Yanagidani, S.; Uozumi, N.; Ihara, Y.; Miyoshi, E.; Yamaguchi, N.; Taniguchi, N. Purification and cDNA cloning of GDP-L-Fuc:N-acetyl-beta-D-glucosaminide:alpha1-6 fucosyltransferase (alpha1-6 FucT) from human gastric cancer MKN45 cells (1997), J. Biochem., 121, 626-632.
[Struppe 2000] Struppe, E.; Staudacher, E. Occurrence of GDP-L-fucose:beta-N-acetylglucosamine (Fuc to Asn-linked GlcNAc) alpha1,6-fucosyltransferases in porcine, sheep, bovine, rabbit and chicken tissues (2000), Biochim. Biophys. Acta, 1475, 360-368.
[Breton 1998] Breton, C.; Oriol, R.; Imberty, A. Conserved structural features in eukaryotic and prokaryotic fucosyltransferases (1998), Glycobiology, 8, 87-94.
[Miyoshi 1999] Miyoshi, E.; Noda, K.; Yamaguchi, Y.; Inoue, S.; Ikeda, Y.; Wang, W.; Ko, J.H.; Uozumi, N.; Li, W.; Taniguchi, N. The alpha1-6-fucosyltransferase gene and its biological significance (1999), Biochim. Biophys. Acta, 1473, 9-20.
[Beuger 2009] Beuger, V.; Kuenkele, K.P.; Koll, H.; Gaertner, A.; Baehner, M.; Burtscher, H.; Klein, C. Short-hairpin-RNA-mediated silencing of fucosyltransferase 8 in Chinese-hamster ovary cells for the production of antibodies with enhanced antibody immune effector function (2009), Biotechnol. Appl. Biochem., 53, 31-37.
[Ihara 2014] Ihara, H.; Okada, T.; Ikeda, Y. Cloning, expression and characterization of Bombyx mori alpha1,6-fucosyltransferase (2014), Biochem. Biophys. Res. Commun., 450, 953-960.